Reaction: Phosphatidylethanolamine(14:0/16:0) + CoA = hexadecanoyl-CoA + 1-tetradecanoyl-sn-glycero-3-phosphoethanolamine
Not balanced or not checked.

The same reaction in each source database:
- BiGG: Coenzyme A + Phosphatidylethanolamine(14:0/16:0) = Palmitoyl-CoA (n-C16:0CoA) + 1-Acyl-sn-glycero-3-phosphoethanolamine (n-C14:0)

Names: 2-lysophosphatidylethanolamine O-acyl transferase (14:0/16:0)

Source identifiers: BiGG LPEAT_MYRS_PALM_sn2_c
MetaNetX MNXR159402
